FGFR4 (fibroblast growth factor receptor 4)
Homo sapiens, iPTMnet

Substrates (phosphorylation sites) (3):
- FGFR4 (fibroblast growth factor receptor 4): Y754 (HPRD); Y714 (HPRD); Y642 (neXtProt); Y643 (neXtProt); Y754 (neXtProt); Y642 (SIGNOR); Y643 (SIGNOR); Y642 (UniProt); Y643 (UniProt); Y754 (UniProt); PMID 10918587, 8576110, 18480409, 18670643, 7518429
- STAT1 (signal transducer and activator of transcription 1): Y701 (HPRD); Y701 (SIGNOR); PMID 10918587, 11294897, 11839738, 12637327, 12817007, 15322115, 7543024, 7657660, 7690989
- STAT3 (signal transducer and activator of transcription 3): Y705 (HPRD); Y704 (HPRD); Y705 (SIGNOR); PMID 10918587, 11294897, 11350938, 11940572, 12244095, 12576423, 12626508, 14551213, 16497976, 17016520, 17389395, 19901323 and 1 more
